Candidate Homo sapiens genes, from OCR of the figure and alias matching: SMAD3, SMAD2, SMAD4

Caption: The canonical TGF-β pathway. The TGF-β ligand binds to the TGF-β type II receptor (TβRII). This binding induces TGF-β type I receptor (TβRI) to form a hetero-tetrameric complex with TβRII. TβRI subsequently phosphorylates SMAD2 and SMAD3, which then form a complex with SMAD4. Under physiological conditions in normal cells, the resulting SMAD2/3/4 complex translocates to the nucleus, recruits co-transcriptional factors, and activates genes involved in apoptosis and cell cycle arrest, such as the cyclin-dependent kinase inhibitor, p21, and the death-associated protein kinase (DAPK). In advanced cancer, the same SMAD2/3/4 complex can instead promote the expression of SNAIL, SLUG, TWIST and ZEB, which are transcription factors known to promote the EMT.
Paper: The Oncogenic Signaling Disruptor, NDRG1: Molecular and Cellular Mechanisms of Activity. Jason Chekmarev, et al. Cells. 2021 Sep;10(9):2382. PMC8465210, F3
Pathway figure: Oncogenic Signaling Disruptor, NDRG1: Molecular and Cellular Mechanisms of Activity
